Interleukin-9 receptor
Class: catalytic receptor
Family: IL-2 receptor family
Subunits: Interleukin 9 receptor|Interleukin-2 receptor subunit γ

Ligands:
1. Endogenous: IL-9 [IL9] (agonist; human)